Drug group: Fluprednidene
KEGG drug group DG00414

[Class]
Anti-inflammatory
DG01955  Corticosteroid
DG02068  Glucocorticoid

[Members]
D07201  Fluprednidene (INN)
D07980  Fluprednidene acetate

[Comment]
ATC code: D07AB07 D07XB03
